# EF-hand domain-containing protein D2 (gene EFHD2, UniProt A5D7A0, BMDBP02700)

Organism: Bos taurus
Type: enzyme
General function: Involved in calcium ion binding
Specific function: May regulate B-cell receptor (BCR)-induced immature and primary B-cell apoptosis. Plays a role as negative regulator of the canonical NF-kappa-B-activating branch. Controls spontaneous apoptosis through the regulation of BCL2L1 abundance.

## Associated metabolites
Calcium